Schematic illustration of the roles of YAP/TAZ signaling in hepatic fibrosis and cancer
High Risk of Hepatocellular Carcinoma Development in Fibrotic Liver: Role of the Hippo-YAP/TAZ Signaling Pathway. Hyuk Moon, et al. Int J Mol Sci. 2019 Feb;20(3):581. PMC6387126, F2

Text mining of the figure suggests these Homo sapiens genes: YY1AP1
